Organism: Aeromonas salmonicida (strain A449)

Member: Anaerobic nitric oxide reductase transcription regulator NorR, gene norR (ASA_4273), UniProt A4STH5
  Function: Required for the expression of anaerobic nitric oxide (NO) reductase, acts as a transcriptional activator for at least the norVW operon. Activation also requires sigma-54.
  Evidence for the pathway: by sequence model
Member: Anaerobic nitric oxide reductase flavorubredoxin, gene norV (ASA_4272), UniProt A4STH4
  Cofactors: Fe cation, FMN
  Location: Cytoplasm
  Function: Anaerobic nitric oxide reductase; uses NADH to detoxify nitric oxide (NO), protecting several 4Fe-4S NO-sensitive enzymes. Has at least 2 reductase partners, only one of which (NorW, flavorubredoxin reductase) has been identified. NO probably binds to the di-iron center; electrons enter from the NorW at rubredoxin and are transferred sequentially to the FMN center and the di-iron center. Also able to function as an aerobic oxygen reductase.
  Evidence for the pathway: by sequence model
Member: Nitric oxide reductase FlRd-NAD(+) reductase, gene norW (ASA_4271), UniProt A4STH3, EC 1.18.1.-
  2 reduced [nitric oxide reductase rubredoxin domain] + NAD(+) + H(+) = 2 oxidized [nitric oxide reductase rubredoxin domain] + NADH [RHEA:42960]
  Cofactors: FAD
  Location: Cytoplasm
  Function: One of at least two accessory proteins for anaerobic nitric oxide (NO) reductase. Reduces the rubredoxin moiety of NO reductase.
  Evidence for the pathway: by sequence model

Pathway: nitric oxide reduction (nitrogen metabolism) in Aeromonas salmonicida (strain A449).
